Reaction: 3-oxo-cerotoyl-ACPs (MNXM10093) + CO2 (MNXM13) + CoA (MNXM727276) = malonyl-CoA (MNXM1106093) + Lignoceroyl-ACPs (MNXM12111) + H(+) (MNXM1)
Mass and charge balanced.
Compounds:
- 3-oxo-cerotoyl-ACPs (MNXM10093; seedM:cpd22074), C40H74N3O10PS*2, charge 0, SMILES [*][NH2+][C@@H](COP(=O)([O-])OCC(C)(C)[C@@H](O)C(=O)NCCC(=O)NCCSC(=O)CC(=O)CCCCCCCCCCCCCCCCCCCCCCC)C([*])=O
- CO2 (MNXM13; chebi:16526), CO2, charge 0, SMILES O=C=O
- CoA (MNXM727276; chebi:57287), C21H32N7O16P3S, charge -4, SMILES CC(C)(COP(=O)([O-])OP(=O)([O-])OC[C@H]1O[C@@H](N2C=NC3=C2N=CN=C3N)[C@H](O)[C@@H]1OP(=O)([O-])[O-])[C@@H](O)C(=O)NCCC(=O)NCCS
- malonyl-CoA (MNXM1106093; chebi:57384), C24H33N7O19P3S, charge -5, SMILES CC(C)(COP(=O)([O-])OP(=O)([O-])OC[C@H]1O[C@@H](N2C=NC3=C2N=CN=C3N)[C@H](O)[C@@H]1OP(=O)([O-])[O-])[C@@H](O)C(=O)NCCC(=O)NCCSC(=O)CC(=O)[O-]
- Lignoceroyl-ACPs (MNXM12111; seedM:cpd27404), C38H72N3O9PS*2, charge 0, SMILES [*][NH2+][C@@H](COP(=O)([O-])OCC(C)(C)[C@@H](O)C(=O)NCCC(=O)NCCSC(=O)CCCCCCCCCCCCCCCCCCCCCCC)C([*])=O
- H(+) (MNXM1; mnx:PROTON), H, charge 1, SMILES [H+]

The same reaction in each source database:
- ModelSEED: H+ + Malonyl-CoA + Lignoceroyl-ACPs = CoA + CO2 + 3-oxo-cerotoyl-ACPs

Names: RXN-10059.c
EC numbers: 2.3.1.-
Source identifiers: ModelSEED rxn20830
MetaNetX MNXR191446
